Possible pathways for 7-heptadecene synthesis in C
Microalgae Synthesize Hydrocarbons from Long-Chain Fatty Acids via a Light-Dependent Pathway. Damien Sorigué, et al. Plant Physiol. 2016 Aug;171(4):2393-2405. PMC4972275, Figure 7

Possible pathways for 7-heptadecene synthesis in C. reinhardtii. Two major possibilities are presented based on findings of this work and reactions known in other organisms. The specificity for cis-vaccenic acid would be brought by a phospholipase A1 or another type of lipase depending on the lipid used as substrate. Left side: cyanobacterial- or plant-type pathway with acyl reduction and formal decarbonylation of aldehyde intermediate. Chloroplast localization would involve acyl-acyl carrier protein (acyl-ACP) substrate, while other subcellular localizations would involve acyl-coenzyme A (acyl-CoA) substrate. Right side: bacterium-type pathway with decarboxylation of a free fatty acid (but without formation of terminal double bond). Decarbonylase and decarboxylase are indicated with quotes because decarbonylation and decarboxylation might be only formal and not actual reactions. Regulation by light may occur at the step of free fatty acid generation and/or at its conversion to heptadecene.

Text mining of the figure suggests these Homo sapiens genes: TNFSF14
